TBC1D31: pathway-derived functional interactions
Reactome functional interaction network. Organism: Homo sapiens.

TBC1D31 is acted on by [expression control] E2F4.